Organism: Homo sapiens
Source: CORUM
Cell line: HEK293 cells
Purification: far western blotting; mass spectrometry studies of complexes; flag tag
Reference: PMID 33961781

Subunits (2):
- PDE1A (phosphodiesterase 1A): Dual specificity calcium/calmodulin-dependent 3',5'-cyclic nucleotide phosphodiesterase 1A
- PDE1C (phosphodiesterase 1C): Dual specificity calcium/calmodulin-dependent 3',5'-cyclic nucleotide phosphodiesterase 1C

Complex: PDE1A-PDE1C complex
The PDE1 family is encoded by three distinct genes, PDE1A, 1B and 1C with multiple N- or C- terminal splice variants within those isoforms. In vitro, PDE1 catalytic activity can be stimulated by calcium and calmodulin. Therefore PDE1 is also referred to as Ca2+/calmodulin-stimulated PDE. PDE1A and PDE1B have been shown to have a high specificity for cGMP, while PDE1C is selective for both cGMP and cAMP (PMID: 21962439).
Functions: 3',5'-cyclic-nucleotide phosphodiesterase activity; calmodulin-activated 3',5'-cyclic-GMP phosphodiesterase activity; calmodulin-activated 3',5'-cyclic-AMP phosphodiesterase activity
Drugs: Dipyridamole is a non-selective phosphodiesterase (PDE) inhibitor and protects from alpha-Syn-induced toxicity. Neuroprotective efficacy of dipyridamole in human patients appears unlikely, since it does not penetrate the blood-brain barrier. It has little effects on cAMP but mainly elevates cGMP levels. PDE1A and PDE1C isoforms are the relevant therapeutic targets of vinpocetine (PMID: 28904388). The activities of PDE1C, 3A, and 3B were directly inhibited by amlexanox (PMID: 32504661).
